A biochemical reaction

## Equation
L-Ornithine + NADPH + H+ + Oxygen <=> N5-Hydroxy-L-ornithine + NADP+ + H2O

## Compounds
- H2O (C00001, H2O)
- NADPH (C00005, C21H30N7O17P3)
- NADP+ (C00006, C21H29N7O17P3)
- Oxygen (C00007, O2)
- L-Ornithine (C00077, C5H12N2O2)
- H+ (C00080, H)
- N5-Hydroxy-L-ornithine (C20850, C5H12N2O3)

## Substrate-product pairs
- NADPH / NADP+ (RC00001)
- L-Ornithine / N5-Hydroxy-L-ornithine (RC00298)

Name of this reaction: L-ornithine,NADPH:oxygen oxidoreductase (N5-hydroxylating)
KEGG reaction R10789

## Enzymes
- L-ornithine N5-monooxygenase (NADPH) (EC 1.14.13.195)
- L-ornithine N5-monooxygenase [NAD(P)H] (EC 1.14.13.196)

## Orthologs
- L-ornithine N5-monooxygenase (pvdA, SIDA, K10531)

## Cross-references
- RHEA: 41511
